Curated chemical-gene interactions, Comparative Toxicogenomics Database
Organism: Mus musculus

Effects on cell and tissue processes:
- the compound inhibits the reaction [Oxygen deficiency results in increased negative regulation of ATP biosynthetic process], in Myocytes, Cardiac, Cell Line (PMID 28942281)
- the compound results in increased positive regulation of cysteine-type endopeptidase activity involved in execution phase of apoptosis, in Myocytes, Cardiac, Cell Line (PMID 28942281)

Compound: Floxuridine (MeSH D005467)
